7-methylbenzanthracene
Mus musculus, Comparative Toxicogenomics Database, MeSH C021219

7-methylbenzanthracene results in decreased expression of protein:
- Il2 (PMID 8931739)
